AVO1 (SGD:S000005438)
Organism: Saccharomyces cerevisiae S288C
Type: Gene Ontology causal activity model

Annotated activities:
- AVO1 acts in establishment or maintenance of actin cytoskeleton polarity [physical interaction: PMID 12408816]
- AVO1 acts in regulation of cell growth [physical interaction: PMID 12408816]
Other statements:
- AVO1 (located in cytoplasm) [physical interaction: PMID 12408816]
- AVO1 (located in plasma membrane) [direct assay: PMID 19144819]
- AVO1 (part of TORC2 complex) [physical interaction: PMID 12408816]